# pex22

Organism: Schizosaccharomyces pombe
Source: Gene Ontology annotations (PomBase)

Activated targets (1):
- ubc16 (SPBC1198.09), ubiquitin conjugating enzyme Ubc16: target of ubiquitin-protein transferase activator activity, orthology, during or as part of protein import into peroxisome matrix, receptor recycling

Regulator gene: SPAC57A7.15c, uncharacterized protein
